MetaCyc pathway: aurone biosynthesis

17 reactions in ModelSEED biochemistry, ordered through shared intermediates.

1. rxn05001 | 2',3,4,4',6'-pentahydroxychalcone:oxygen oxidoreductase | O2 + 2 Eriodictyol chalcone => 2 H2O + 2 Aureusidin | EC 1.21.3.6
2. rxn24140 | 2',4,4',6'-tetrahydroxychalcone:oxygen oxidoreductase | O2 + Butein => H2O + Aureusidin | EC 1.21.3.6
3. rxn24559 | RXN-8008.c | O2 + 2 H+ + Butein => 2 H2O + Sulfuretin | EC 1.21.3.6
4. rxn24568 | RXN-8012.c | Sulfuretin + UDP-GLUCOSE => UDP + H+ + sulfuretin 6-glucoside | EC 2.4.1.-; dG'0 -18.9 +/- 0.4 kcal/mol (eQuilibrator)
5. rxn24566 | RXN-8011.c | Butein + UDP-GLUCOSE => UDP + H+ + butein 4'-glucoside | EC 2.4.1.-; dG'0 -19.0 +/- 0.4 kcal/mol (eQuilibrator)
6. rxn44812 | unnamed reaction | O2 + butein 4'-glucoside + Donor-H2 <=> 2 H2O + Acceptor + sulfuretin 6-glucoside | EC 1.21.3.6
7. rxn24932 | RXN-8453.c | Isosalipurpol + UDP-GLUCOSE => UDP + H+ + naringenin chalcone 4'-O-glucoside | EC 2.4.1.-; dG'0 -19.0 +/- 0.4 kcal/mol (eQuilibrator)
8. rxn24934 | RXN-8454.c | O2 + naringenin chalcone 4'-O-glucoside => H2O + Aureusidin 6-O-glucoside | EC 1.21.3.6
9. rxn24936 | RXN-8455.c | Eriodictyol chalcone + UDP-GLUCOSE => UDP + H+ + pentahydroxychalcone 4'-O-glucoside | EC 2.4.1.-; dG'0 -19.0 +/- 0.4 kcal/mol (eQuilibrator)
10. rxn24938 | RXN-8456.c | O2 + pentahydroxychalcone 4'-O-glucoside => H2O + Bracteatin 6-O-glucoside | EC 1.21.3.6
11. rxn37345 | RXN-8011.c.metaexp.CPD-12575 | UDP-glucose + Butein => UDP + H+ + butein 4'-glucoside | EC 2.4.1.-; dG'0 -18.4 +/- 0.5 kcal/mol (eQuilibrator)
12. rxn48192 | 2',4,4',6'-tetrahydroxychalcone:oxygen oxidoreductase | O2 + butein 4'-glucoside => H2O + Aureusidin 6-O-glucoside
13. rxn37355 | RXN-8453.c.metaexp.CPD-12575 | UDP-glucose + Isosalipurpol => UDP + H+ + naringenin chalcone 4'-O-glucoside | EC 2.4.1.-; dG'0 -18.4 +/- 0.5 kcal/mol (eQuilibrator)
14. rxn37356 | RXN-8455.c.metaexp.CPD-12575 | UDP-glucose + Eriodictyol chalcone => UDP + H+ + pentahydroxychalcone 4'-O-glucoside | EC 2.4.1.-; dG'0 -18.4 +/- 0.5 kcal/mol (eQuilibrator)
15. rxn47742 | 2',4,4',6'-tetrahydroxychalcone:oxygen oxidoreductase | O2 + 2 pentahydroxychalcone 4'-O-glucoside => 2 H2O + 2 Aureusidin 6-O-glucoside
16. rxn40864 | unnamed reaction | UDP-glucose + 2 H+ + Apigenin <=> UDP + naringenin chalcone 4'-O-glucoside | EC 2.4.1.286
17. rxn37346 | RXN-8012.c.metaexp.CPD-12575 | UDP-glucose + Sulfuretin => UDP + H+ + sulfuretin 6-glucoside | EC 2.4.1.-; dG'0 -18.2 +/- 0.5 kcal/mol (eQuilibrator)

Classes: Aurone Biosynthesis; Flavonoid Biosynthesis; Phenylpropanoid Derivative Biosynthesis; Secondary Metabolite Biosynthesis